Urolithin A
KEGG compound C22595

Properties:
* Formula: C13H8O4
* Exact mass: 228.0423
* Mol weight: 228.20

Classification:
* Dietary phytochemicals [br08012.html] > Other phytochemicals

Cross-references:
* CAS: 1143-70-0
* PubChem: 497619954
